4,4'-diapolycopen-4,4'-dioic acid (cpd23752) in ModelSEED biochemistry

formula C30H34O4, charge -2, mass 460.0; SMILES CC(/C=C/C=C(C)/C=C/C=C(\C)C(=O)[O-])=C\C=C\C=C(C)\C=C\C=C(C)\C=C\C=C(/C)C(=O)[O-]; InChIKey YMOJEHLMENKTSQ-GVCQAPIFSA-L

Synonyms: (2E,4E,6E,8E,10E,12E,14E,16E,18E,20E,22E)-2,6,10,15,19,23-hexamethyltetracosa-2,4,6,8,10,12,14,16,18,20,22-undecaenedioate; 4,4'-diapolycopenedioate; all-trans-4,4'-diapolycopene-4,4'-dioate

MetaCyc CPD-13151; ChEBI 79063

Formed in:
- 2 H2O + 4,4'-Diapolycopenedial + 2 Acceptor <=> 2 H+ + 4,4'-diapolycopen-4,4'-dioic acid + 2 Donor-H2 (rxn22632, EC 1.2.99.-)
- H2O + Acceptor + 4,4'-diapolycopen-4-al-4'-oate <=> H+ + 4,4'-diapolycopen-4,4'-dioic acid + Donor-H2 (rxn44666)
- 2 H2O + 4,4'-Diapolycopenedial + 2 Sulfur-Acceptors <=> 6 H+ + 4,4'-diapolycopen-4,4'-dioic acid + 2 Donor-H2 (rxn51540)
Consumed in:
- 4,4'-diapolycopen-4,4'-dioic acid <=> 4,4'-diapolycopen-4,4'-dioic acid glycosyl diester (rxn22720)